D-glucose-1,6-biphosphate (cpd00499) in ModelSEED biochemistry

formula C6H10O12P2, charge -4, mass 338.0; SMILES O=P([O-])([O-])OC[C@H]1O[C@H](OP(=O)([O-])[O-])[C@H](O)[C@@H](O)[C@@H]1O; InChIKey RWHOZGRAXYWRNX-VFUOTHLCSA-J

Synonyms: 1,6-di-O-phosphonato-alpha-D-glucopyranose; D-Glucose 1,6-biphosphate; D-Glucose 1,6-bisphosphate; D-glucose 1,6-biphosphate; alpha-D-Glucose 1,6-biphosphate; alpha-D-Glucose 1,6-bisphosphate; alpha-D-glucopyranose 1,6-bis(phosphate); alpha-D-glucopyranose 1,6-bisphosphate

KEGG C00660, C01231; MetaCyc ALPHA-GLUCOSE-16-BISPHOSPHATE; ChEBI 58392

Formed in:
- 2 Glucose-1-phosphate <=> D-Glucose + D-glucose-1,6-biphosphate (rxn00013, EC 2.7.1.41)
- 2 Glucose-1-phosphate <=> beta-D-Glucose + D-glucose-1,6-biphosphate (rxn19813, EC 2.7.1.41)
- ATP + Glucose-1-phosphate <=> ADP + H+ + D-glucose-1,6-biphosphate (rxn39278, EC 2.7.1.10)
- 2 Glucose-1-phosphate <=> D-glucose-1,6-biphosphate + alpha-D-Glucose (rxn39279)
- Glucose-1-phosphate + 1,3-Bisphospho-D-glycerate <=> H+ + 3-Phosphoglycerate + D-glucose-1,6-biphosphate (rxn39305, EC 2.7.1.106)
- Glucose-1-phosphate + [Pyruvate kinase] phosphate <=> D-glucose-1,6-biphosphate + Myosin light chain (rxn46990)
- Glucose-1-phosphate + O-phospho-L-seryl-[protein] <=> D-glucose-1,6-biphosphate + L-seryl-[protein] (rxn56589)
Consumed in:
- D-glucose-1,6-biphosphate + Myosin light chain <=> D-glucose-6-phosphate + [Pyruvate kinase] phosphate (rxn47779)
- D-glucose-1,6-biphosphate + L-seryl-[protein] <=> alpha-D-Glucose 6-phosphate + O-phospho-L-seryl-[protein] (rxn56590)